EC 1.4.1.3: glutamate dehydrogenase [NAD(P)+] (BRENDA) (part 3 of 11)

Cofactors:
- 2 soybean isoenzymes with different coenzyme specificities, glutamate dehydrogenase 1: active with NADH, NAD+, NADPH and NADP+, glutamate dehydrogenase 2: active with NADH, NAD+, NADPH but not NADP+; Glycine max [Mc Kenzie 1981a]
- GDH is a dual-cofactor GDH; Teladorsagia circumcincta [Umair 2012]
- GDH is a dual-cofactor GDH, with activity that is greater with NAD+/NADH than with NADP+/NADPH; Haemonchus contortus [Umair 2012]
- cofactor not mentioned; Homo sapiens [Chik 2008]
- cofactor specificity not mentioned; Rattus norvegicus, Homo sapiens, Mus musculus [Vazquez-Martinez 2017, Pajecka 2014]
- the enzyme can use both NAD+ and NADP+ as electron acceptors, displaying more affinity for NADP+ than for NAD+. No activity with NADH or NADPH; uncultured bacterium [Amenabar 2012]
- the similarity in relative activation when both cofactors are present, combined with consistently greater GDH product formation from equimolar NADH than with NADPH, does not support the idea that there is a preferential utilization of NADPH by bovine GDH. In the reductive amination direction, the rates of product formation are always greater for NADH oxidation than NADPH oxidation; Bos taurus [Treberg 2010]
- 2-Azido-NAD+; Bos taurus [Kim 1990]
- cofactor specificity not mentioned; Streptococcus equinus [Ando 2016]
- NAD(P)+; Homo sapiens [Kravos 2008, Choi 2008, Choi 2007a, Choi 2007b, Kanavouras 2007]
- NAD(P)H; Bos taurus [Forde 2005]
- NAD+; Gallus gallus, Homo sapiens, Rattus norvegicus, Sus scrofa, Bos taurus, Lithobates catesbeianus, Auxenochlorella pyrenoidosa, Squalus acanthias, Acholeplasma laidlawii, Thunnus thynnus, Lemna minor, Glycine max, Cereibacter sphaeroides, dogfish, Mus musculus, uncultured bacterium, Haemonchus contortus, Teladorsagia circumcincta, Thermus thermophilus, Arabidopsis thaliana [Smith 1975, Olson 1952, Ehmke 1976, Mc Kenzie 1981b, Engelhardt 1978, Electricwala 1979, Ottolina 1990, Yoon 2004, Kim 2003, Yoon 2002b, Carrigan 2008, Bahi-Buisson 2008, Bao 2009, Amenabar 2012, Umair 2012, Tomita 2011, BRENDA reference 725866, Treberg 2010, Tomita 2019, Suzuki 2021, Plaitakis 2017, Dimovasili 2021]
- NAD+ (2 times higher reaction rate than with NADP+); Dictyostelium discoideum [Langridge 1977]
- NAD+ (GDH1 uses NAD+ or NADP+ as coenzyme); Rattus norvegicus [Islam 2010]
- NAD+ (activity with NAD+ is 3-5fold higher than using NADP+); Thermus thermophilus [Bolivar 2008]
- NAD+ (both NAD+ and NADP+ are utilized as cofactors. The inactive enzyme also binds cofactors); Pyrococcus furiosus [Klump 1992]
- NAD+ (glutamate dehydrogenase 2 uses only NAD+ in the deamination direction); Glycine max [Mc Kenzie 1981a]
- NAD+ (no activity with NADP+); Sphagnum fallax [Heeschen 1997]
- NAD+ (utilizes NAD+ for nitrogen liberation); Rattus norvegicus [Hamelin 2007]
- NADH; Gallus gallus, Homo sapiens, Rattus norvegicus, Sus scrofa, Bos taurus, Lithobates catesbeianus, Auxenochlorella pyrenoidosa, Squalus acanthias, Acholeplasma laidlawii, Thunnus thynnus, Lemna minor, Cereibacter sphaeroides, Saccharolobus solfataricus, Pyrococcus horikoshii, Salinibacter ruber, Mus musculus, Haemonchus contortus, Teladorsagia circumcincta, Thermus thermophilus, Arabidopsis thaliana [Smith 1975, Olson 1952, Ehmke 1976, Engelhardt 1978, Schinkinger 1991, Wang 2003, Yoon 2002a, Yang 2003, Jang 2003, Lee 2003, Yang 2004, Bonete 2003, Kim 2003, Zaganas 2002a, Plaitakis 2003, Choi 2005, Yang 2005, Consalvi 1991, Bao 2009, Umair 2012, Tomita 2011, BRENDA reference 725866, Treberg 2010, Tomita 2019, Suzuki 2021]
- NADH; further papers [Plaitakis 2017, Dimovasili 2021]
- NADH (preferred cofactor); Tenebrio molitor [Teller 1988]
- NADH (ratio of NADH/NADPH-dependent activity: 1/1.6); Sphagnum fallax [Heeschen 1997]
- NADH (reaction rate NADH/NADPH: 1.3 (GDH1)); Glycine max [Mc Kenzie 1981b]
- NADH (reaction rate NADH/NADPH: 15); Thunnus thynnus [Veronese 1976]
- NADH (reaction rate NADH/NADPH: 4.5 (GDH2)); Glycine max [Mc Kenzie 1981b]
- NADH (reaction rate NADH/NADPH: 6); Pisum sativum [Tsenova 1972]
- NADP+; Gallus gallus, Homo sapiens, Rattus norvegicus, Sus scrofa, Bos taurus, Lithobates catesbeianus, Auxenochlorella pyrenoidosa, Squalus acanthias, Acholeplasma laidlawii, Thunnus thynnus, Glycine max, dogfish, Saccharolobus solfataricus, Mus musculus, uncultured bacterium, Haemonchus contortus, Teladorsagia circumcincta, Thermus thermophilus, Arabidopsis thaliana [Smith 1975, Mc Kenzie 1981b, Electricwala 1979, Ottolina 1990, Consalvi 1991, Carrigan 2008, Bahi-Buisson 2008, Bao 2009, Amenabar 2012, Umair 2012, Tomita 2011, BRENDA reference 725866, Treberg 2010, Tomita 2019, Suzuki 2021, Plaitakis 2017, Dimovasili 2021]
- NADP+ (GDH1 uses NAD+ or NADP+ as coenzyme); Rattus norvegicus [Islam 2010]
- NADP+ (both NAD+ and NADP+ are utilized as cofactors. The inactive enzyme also binds cofactors); Pyrococcus furiosus [Klump 1992]
- NADP+ (enzyme activity with NADP+ is higher than the activity with NAD+); Pyrococcus furiosus [Robb 1992]
- NADP+ (lower activity with NADP+ compared to NAD+); Thermus thermophilus [Bolivar 2008]
- NADP+ (no activity with NAD+); Pyrococcus horikoshii [Wang 2003]
- NADP+ (only 5% of the activity with NAD+); Cereibacter sphaeroides [Engelhardt 1978]
- NADP+ (utilizes NADP+ for nitrogen incorporation); Rattus norvegicus [Hamelin 2007]
- NADP+ (with NADP+ initial rates are much slower than with NAD+); Glycine max [Mc Kenzie 1981a]
- NADP+ specific for; Pyrococcus sp. [DiRuggiero 1993]
- NADPH; Gallus gallus, Homo sapiens, Rattus norvegicus, Sus scrofa, Bos taurus, Lithobates catesbeianus, Auxenochlorella pyrenoidosa, Squalus acanthias, Acholeplasma laidlawii, Thunnus thynnus, Lemna minor, Cereibacter sphaeroides, Saccharolobus solfataricus, Tenebrio molitor, Sphagnum fallax, Pyrococcus horikoshii, Mus musculus, Haemonchus contortus, Teladorsagia circumcincta, Thermus thermophilus, Arabidopsis thaliana [Smith 1975, Ehmke 1976, Engelhardt 1978, Schinkinger 1991, Teller 1988, Heeschen 1997, Wang 2003, Zaganas 2002b, Consalvi 1991, Bao 2009, Umair 2012, Tomita 2011, BRENDA reference 725866, Treberg 2010, Tomita 2019, Suzuki 2021, Plaitakis 2017, Dimovasili 2021]
- NADPH (3fold higher activity than with NADH); Pyrococcus [Rahman 1998]
- NADPH (NADPH/NADH ratio of reaction rate: 10/1, NAD+/NADH ratio of reaction rate: 5/1); Bacillus subtilis [Kimura 1977]
- NADPH (amination activity is 5fold higher with NADPH than that with NADH); Bacteroides fragilis [Yamamoto 1987a]
- NADPH (at lower maximal rate than with NADH); Salinibacter ruber [Bonete 2003]
- NADPH (glutamate dehydrogenase 1, reaction rate NADH/NADPH: 1.3); Glycine max [Mc Kenzie 1981b]
- NADPH (glutamate dehydrogenase 2, reaction rate NADH/NADPH: 4.4); Glycine max [Mc Kenzie 1981b]
- NADPH (reaction rate NADH/NADPH: 15); Thunnus thynnus [Veronese 1976]
- NADPH (reaction rate NADH/NADPH: 6); Pisum sativum [Tsenova 1972]

Metals and ions:
- Ca2+ (1 mM, 1.5fold activation of isozymes 1 and 3, 2.5fold activation of isozyme 2); Chlamydomonas reinhardtii [Moyano 1992]
- Ca2+ (addition of Ca2+ and Mg2+ also shows enhancement of enzyme activity. 1.3fold increase in activity at 10 mM CaCl2 or MgSO4); Thermococcus litoralis [Lee 2002]
- Ca2+ (addition of Ca2+ and Mg2+ also shows enhancement of enzyme activity. 3.5fold increase in activity at 10 mM CaCl2 or MgSO4); Pyrococcus furiosus [Lee 2002]
- KCl (3 mM, activates to 144% of control); Salinibacter ruber [Bonete 2003]
- Mg2+ (addition of Ca2+ and Mg2+ also shows enhancement of enzyme activity. 1.3fold increase in activity at 10 mM CaCl2 or MgSO4); Thermococcus litoralis [Lee 2002]
- Mg2+ (addition of Ca2+ and Mg2+ also shows enhancement of enzyme activity. 3.5fold increase in activity at 10 mM CaCl2 or MgSO4); Pyrococcus furiosus [Lee 2002]
- NaCl (3 M, 67fold activation); Salinibacter ruber [Bonete 2003]

Activators (+):
- in reductive amination, the influence of AMP and leucine on the Km for NADH, 2-oxoglutarate, and ammonium is not large, although approximately 4.5, 5.3, and 10.2fold increases in Km for 2-OG are observed with AMP, leucine, and the copresence of AMP and leucine, respectively. Activation profiles of GDH activity of the TtGDH-APRTh complex by leucine and AMP, overview; Thermus thermophilus [Tomita 2019]
- not inhibited by trypsin; Bos taurus [Carrigan 2008]
- serum GLDH activity is elevated in alcohol abuse; Homo sapiens [Kravos 2008]
- 2-mercaptoethanol (2fold activation); Glycine max [Mc Kenzie 1981b]
- 8-azidoguanosine 5'-diphosphate (used for affinity photolabeling); Bos taurus [Shoemaker 1993]
- ADP; Bos taurus, Rattus norvegicus, Urocitellus richardsonii, Homo sapiens [Kim 1990, Rajas 1993, Thatcher 2001, Choi 2007a, Kanavouras 2009]
- ADP (0.1-1.0 mM, activates wild-type enzyme and mutant enzyme E279G); Homo sapiens [Yoon 2002b]
- ADP (1 mM, approx. 2fold activation of membrane-bound liver enzyme); Sus scrofa [Rajas 1993]
- ADP (1 mM, pH 8.0, 3fold activation of wild-type enzyme, no significant actication of Tyr187 mutant enzymes); Homo sapiens [Yoon 2002a]
- ADP (120.88% activity in the presence of 0.25 mM ATP); Rattus norvegicus [Hamelin 2007]
- ADP (ADP activation is almost abolished after treatment with TLCK-treated chymotrypsin); Bos taurus [Carrigan 2008]
- ADP (ADP displays a lower affinity for hGDH2 than for hGDH1); Homo sapiens [Zaganas 2009]
- ADP (ADP induces an allosteric conformational change in GDH1, leading to a 2fold enhanced oxidative deamination); Rattus norvegicus [Islam 2010]
- ADP (above pH 7.0: allosteric activation); Bos taurus [Di Prisco 1975]
- ADP (activates); Homo sapiens [Yoon 2004, Zaganas 2002b]
- ADP (activates at 1 mM); Homo sapiens [Kanavouras 2007]
- ADP (activates in presence of 3 M NaCl or 3 M KCl or in absence of salts); Salinibacter ruber [Bonete 2003]
- ADP (activation at 1 mM); Homo sapiens [Choi 2007b]
- ADP (activation is markedly diminished at lower pH values); Homo sapiens [Plaitakis 2017]
- ADP (activation only if concentrations of both NAD(P)+ and substrate are high); Bos taurus [Hornby 1984]
- ADP (allosteric activator, addition of ADP or leucine to the single cofactor assay results in a marked activation of NADPH oxidation, about 1100% activation by ADP. Relative activation by ADP of GDH-catalyzed NAD+reduction is 36%, compared with 198% for NADP+ reduction); Bos taurus [Treberg 2010]
- ADP (allosteric regulation, weak stimulation of the deamination reaction and strong activation of the amination reaction); Haemonchus contortus, Teladorsagia circumcincta [Umair 2012]
- ADP (in absence of GTP the isoenzyme GLUD2 assumes a conformational state associated with little catalytic activity, it remains amenable to full activation by ADP and/or L-Leu); Homo sapiens [Plaitakis 2003]
- ADP (increases the activity up to 2.3fold); Bos taurus [Kim 2003]
- ADP (no activation of R463A mutant enzyme); Homo sapiens [Fang 2002]
- ADP (pH 6.0-7.0: strong inhibition); Bos taurus [Di Prisco 1975]
- ADP (stimulation); Dictyostelium discoideum, Thunnus thynnus, Xenopus laevis, Tenebrio molitor [Langridge 1977, Veronese 1976, Lee 1974, Teller 1988]
- ADP (the addition of FLAG tag to the C-terminus of GDH leaves the recombinant protein fivefold less sensitive to ADP activation); Mus musculus [Pajecka 2014]
- ADP 1.5fold activation, 0.08 mM NADH as cofactor; Bos taurus [McCarthy 1985]
- ADP ADP is an activator of hGDH1 and hGDH2 which binds only to the open state; Homo sapiens [Dimovasili 2021]
- ADP ADP is an activator of hGDH1 and hGDH2 which binds only to the open state. hGDH1mutant R443S/G456A exhibits a reduced ADP sensitivity compared both to hGDH1 and to hGDH2. The addition of the M415L and R470H mutations results in an even more pronounced drop in ADP affinity; Homo sapiens [Dimovasili 2021]
- AMP; Bos taurus, Urocitellus richardsonii [Choi 1999, Thatcher 2001]
- AMP (1 mM, reaction velocity increases 15fold at saturating NAD+ and glutamate levels); Dictyostelium discoideum [Langridge 1977]
- AMP (AMP activated GDH activity of the ternary complex, but not the GdhA-GdhB binary complex. APRTh mediates the allosteric activation of GDH by AMP. Reductive amination and oxidative deamination activity is enhanced by up to 6.3 and 2.5fold, respectively, by the addition of 1 mM AMP.); Thermus thermophilus [Tomita 2019]
- AMP (activates NADH-linked glutamate synthesis, inhibits NADPH-linked activity); Cereibacter sphaeroides [Engelhardt 1978]
- AMP (activation only in biosynthetic direction); Cereibacter sphaeroides [Engelhardt 1978]
- APRTh (TTC1249 (APRTh), a 23-30 kDa protein, which is annotated as adenine phosphoribosyltransferase but lacks the enzymatic activity, forms a ternary complex with the enzyme heterodimer, heterocomplex formation and structure, interaction analysis and function, detailed overview. APRTh mediates the allosteric activation of GDH by AMP); Thermus thermophilus [Tomita 2019]
- ATP; Rattus norvegicus, Bos taurus [Rajas 1993]
- ATP (activates in presence of 3 M NaCl or in absence of salts, slight inhibition in presence of 3 M KCl); Salinibacter ruber [Bonete 2003]
- ATP (allosteric regulation, weak stimulation of the deamination reaction and strong activation of the amination reaction); Haemonchus contortus, Teladorsagia circumcincta [Umair 2012]
- ATP (approx. 1.5fold activation of membrane-bound liver enzyme); Sus scrofa [Rajas 1993]
- ATP (wild-type: activation at 1 mM, inhibition below and above, H454Y and S448P mutant enzymes: progressive increase in activity until 10 mM, inhibition above); Homo sapiens [Fang 2002]
- ATP 4.8fold activation, cofactor 0.08 mM NADH; Bos taurus [McCarthy 1985]
- chymotrypsin (0.2 mg/ml chymotrypsin cleaves glutamate dehydrogenase in such a fashion as to cause a rise in activity with NADP+ and NAD+ as coenzyme, over threefold activation in the NADP+ assay with TLCK-treated chymotrypsin, the distinguishing aspect with untreated chymotrypsin is that the activation is followed by a decrease in activity); Bos taurus [Carrigan 2008]
- glutathione (2fold activation); Glycine max [Mc Kenzie 1981b]
- GTP; Homo sapiens [Choi 2007a]
- GTP (inhibition at pH 9.0, activation in presence of electrolytes at pH 6.0); Bos taurus [Di Prisco 1975]
- KCl (activates at 5°C and 37°C); Urocitellus richardsonii [Thatcher 2001]
- L-aspartate (2fold activation of glutamate synthesis); Cereibacter sphaeroides [Engelhardt 1978]
- L-His (activates in presence of 3 M NaCl, 3 M Kcl or in absence of salts); Salinibacter ruber [Bonete 2003]
- L-Leu (0.3-10 mM stimulates isoenzyme GLUD2 to a greater extent than isoenzyme GLUD1); Homo sapiens [Plaitakis 2003]
- L-Leu (0.3-10 mM stimulates isoenzyme GLUD2 to a greater extent than isoenzyme GLUD1. In absence of GTP the isoenzyme GLUD2 assumes a conformational state associated with little catalytic activity, it remains amenable to full activation by ADP and/or L-Leu); Homo sapiens [Plaitakis 2003]
- L-Leu (activates in presence of 3 M NaCl, 3 M Kcl or in absence of salts); Salinibacter ruber [Bonete 2003]
- L-leucine; Homo sapiens [Choi 2007a, Choi 2007b]
- L-leucine (L-leucine displays the same affinity for hGDH2 and hGDH1); Homo sapiens [Zaganas 2009]
- L-leucine (allosteric activator, addition of ADP or leucine to the single cofactor assay results in a marked activation of NADPH oxidation, about 725% activation by L-leucine, respectively. Activation of NAD+ and NADP+ reduction by 40% and 135%, respectively); Bos taurus [Treberg 2010]
- L-leucine (the crystal structure of GdhA/GdhB in a complex with leucine and biochemical analysis reveals that leucine is bound to the pockets at the GdhA-GdhA, GdhA-GdhB, and GdhB-GdhB interfaces. leucine binding increases the turnover of the GDH reaction, possibly through acceleration of the open-close cycle of the active-site cleft between the catalytic domain and NAD-binding domains); Thermus thermophilus [Tomita 2019]
- leucine (activates at 5°C only); Urocitellus richardsonii [Thatcher 2001]
- leucine (enhances the oxidative deamination reaction of GDH1); Rattus norvegicus [Islam 2010]
- leucine (the enzyme is subject to allosteric activation by leucine invlving ARg134, and Asp185, structural mechanism, overview); Homo sapiens [Tomita 2011]
- leucine (the enzyme is subject to allosteric activation by leucine, structural mechanism, overview); Thermus thermophilus [Tomita 2011]
- leucine (wild-type, S448P, H454Y and R463A mutant enzymes); Homo sapiens [Fang 2002]
- leucine (with 10 mM the activity increases by 1.55fold after 240 min and by 1.24fold when the enzyme is preincubated with methylglyoxal); Rattus norvegicus [Hamelin 2007]
- N6-(2-aminoethyl)-NAD+; Bos taurus [Ottolina 1990]
- N6-(2-aminoethyl)-NADP+; Bos taurus [Ottolina 1990]
- N6-(2-Hydroxy-3-trimethylammonium propyl)-NAD+; Bos taurus [Ottolina 1990]
- N6-(3-sulfonatopropyl)-NAD+; Bos taurus [Ottolina 1990]
- NaCl (activates at 37°C only); Urocitellus richardsonii [Thatcher 2001]
- phosphate (activator at pH 8.0-9.0, inhibitor at pH 6.0-7.6); Bos taurus [Di Prisco 1975]
- PMP-BCATm (pyridoxamine 5'-phosphate-form of the mitochondrial branched chain aminotransferase (PMP-BCATm) accelerates the oxidative deamination reaction of GDH1in the presence of branched-chain amino acids (Leu, Ile, Val). Reductive amination reaction is not affected); Rattus norvegicus [Islam 2010]
- Poly(ethylene glycol)-N6-(2-aminoethyl)-NAD+; Bos taurus [Ottolina 1990]
- Poly(ethylene glycol)-N6-(2-aminoethyl)-NADP+; Bos taurus [Ottolina 1990]
- Trypsin (limited trypsin proteolyis activates the purified enzyme 8fold if the peptide is absent from the assay mixture, the native enzyme is 3fold activated if the cleaved peptide is present, activation may therefore be induced by loss of the peptide from the subunit of the native enzyme); Anguilla anguilla [Tang 1992]

References:
[Smith 1975] Smith, E.L.; Austen, B.M.; Blumenthal, K.M.; Nyc, J.F. Glutamate dehydrogenase (1975), The Enzymes, 3rd Ed. (Boyer, P. D. , ed. ), 11, 293-367.
[Olson 1952] Olson, J.A.; Anfinsen, C.B. The crystallization and characterization of L-glutamate acid dehydrogenase (1952), J. Biol. Chem., 197, 67-79.
[Tsenova 1972] Tsenova, E.N. Isolation and properties of glutamate dehydrogenase from pea chloroplasts (1972), Enzymologia, 43, 397-408.
[Hornby 1984] Hornby, D.P.; Aitchison, M.J.; Engel, P.C. The kinetic mechanism of ox liver glutamate dehydrogenase in the presence of the allosteric effector ADP. The oxidative deamination of L-glutamate (1984), Biochem. J., 223, 161-168.
[Tang 1992] Tang, M.Q.; Ando, S.; Yamada, S.; Hayashi, S. The trypsin-catalyzed activation of glutamate dehydrogenase purified from eel liver (1992), J. Biochem., 111, 655-661.
[Di Prisco 1975] Di Prisco, G. Effect of pH and ionic strength on the catalytic and allosteric properties of native and chemically modified ox liver mitochondrial glutamate dehydrogenase (1975), Arch. Biochem. Biophys., 171, 604-612.
[Ehmke 1976] Ehmke, A.; Hartmann, T. Properties of glutamate dehydrogenase from Lemna minor (1976), Phytochemistry, 15, 1611-1617.
[Langridge 1977] Langridge, W.H.R.; Komuniecki, P.; DeToma, F.J. Isolation and regulatory properties of two glutamate dehydrogenases from the cellular slime mold Dictyostelium discoideum (1977), Arch. Biochem. Biophys., 178, 581-587.
[Veronese 1976] Veronese, F.M.; Bevilacqua, R.; Boccu, E.; Brown, D.M. Purification, characteristics and sequence of a peptide containing an essential lysine residue (1976), Biochim. Biophys. Acta, 445, 1-13.
[Mc Kenzie 1981a] Mc Kenzie, E.A.; Copeland, L.; Lees, E.M. Glutamate dehydrogenase activity in developing soybean seed: kinetic properties of three forms of the enzyme (1981), Arch. Biochem. Biophys., 212, 298-305.
[Mc Kenzie 1981b] Mc Kenzie, E.A.; Lees, E.M. Glutamate dehydrogenase activity in developing soybean seed: isolation and characterization of three forms of the enzyme (1981), Arch. Biochem. Biophys., 212, 290-297.
[Engelhardt 1978] Engelhardt, H.; Klemme, J.H. Characterization of an allosteric, nucleotide-unspecific glutamate dehydrogenase from Rhodopseudomonas sphaeroides (1978), FEMS Microbiol. Lett., 3, 287-290.
[Kimura 1977] Kimura, K.; Miyakawa, A.; Imai, T.; Sasakawa, T. Glutamate dehydrogenase from Bacillus subtilis PCI 219. I. Purification and properties (1977), J. Biochem., 81, 467-476.
[Electricwala 1979] Electricwala, A.H.; Dickinson, F.M. Kinetic studies of dogfish liver glutamate dehydrogenase (1979), Biochem. J., 177, 449-459.
[McCarthy 1985] McCarthy, A.D.; Tipton, K.F. Ox glutamate dehydrogenase. Comparison of the kinetic properties of native and proteolysed preparations (1985), Biochem. J., 230, 95-99.
[Kim 1990] Kim, H.; Haley, B.E. Synthesis and properties of 2-azido-NAD+. A study of interaction with glutamate dehydrogenase (1990), J. Biol. Chem., 265, 3636-3641.
[Ottolina 1990] Ottolina, G.; Carrea, G.; Riva, S. Coenzymatic properties of low molecular-weight and macromolecular N6-derivatives of NAD+ and NADP+ with dehydrogenases of interest for organic synthesis (1990), Enzyme Microb. Technol., 12, 596-602.
[Yamamoto 1987a] Yamamoto, I.; Abe, A.; Ishimoto, M. Properties of glutamate dehydrogenase purified from Bacteroides fragilis (1987), J. Biochem., 101, 1391-1397.
[Schinkinger 1991] Schinkinger, M.F.; Redl, B.; Stöffler, G. Purification and properties of an extreme thermostable glutamate dehydrogenase from the archaebacterium Sulfolobus solfataricus (1991), Biochim. Biophys. Acta, 1073, 142-148.
[Moyano 1992] Moyano, E.; Cardenas, J.; Munoz-Blanco, J. Purification and properties of three NAD(P)+ isozymes of L-glutamate dehydrogenase of Chlamydomonas reinhardtii (1992), Biochim. Biophys. Acta, 1119, 63-68.
[Robb 1992] Robb, F.T.; Park, J.B.; Adams, M.W.W. Characterization of an extremely thermostable glutamate dehydrogenase: a key enzyme in the primary metabolism of the hyperthermophilic archaebacterium, Pyrococcus furiosus (1992), Biochim. Biophys. Acta, 1120, 267-272.
[Lee 1974] Lee, A.R.; Balinsky, J.B. A kinetic study of glutamate dehydrogenase from xenopus laevis (1974), Int. J. Biochem., 5, 795-805.
[Teller 1988] Teller, J.K. Purification and some properties of glutamate dehydrogenase from the mealworm fat body (1988), Insect Biochem., 18, 101-106.
[Rajas 1993] Rajas, F.; Rousset, B. A membrane-bound form of glutamate dehydrogenase possesses an ATP-dependent high-affinity microtubule-binding activity (1993), Biochem. J., 295, 447-455.
[DiRuggiero 1993] DiRuggiero, J.; Robb, F.T.; Jagus, R.; Klump, H.H.; Borges, K.M.; Kessel, M.; Mai, X.; Adams, M.W.W. Characterization, cloning, and in vitro expression of the extremely thermostable glutamate dehydrogenase from the hyperthermophilic archaeon, ES4 (1993), J. Biol. Chem., 268, 17767-17774.
[Shoemaker 1993] Shoemaker, M.T.; Haley, B.E. Identification of a guanine binding domain peptide of the GTP binding site of glutamate dehydrogenase: Isolation with metal-chelate affinity chromatography (1993), Biochemistry, 32, 1883-1890.
[Heeschen 1997] Heeschen, V.; Gerendas, J.; Richter, C.P.; Rudolph, H. Glutamate dehydrogenase of Sphagnum (1997), Phytochemistry, 45, 881-887.
[Rahman 1998] Rahman, R.N.Z.A.; Fujiwara, S.; Takagi, M.; Imanaka, T. Sequence analysis of glutamate dehydrogenase (GDH) from the hyperthermophilic archaeon Pyrococcus sp. KOD1 and comparison of the enzymic characteristics of native and recombinant GDHs (1998), Mol. Gen. Genet., 257, 338-347.
[Choi 1999] Choi, S.Y.; Hong, J.W.; Song, M.S.; Jeon, S.G.; Bahn, J.H.; Lee, B.R.; Ahn, J.Y.; Cho, S.W. Different antigenic reactivities of bovine brain glutamate dehydrogenase isoproteins (1999), J. Neurochem., 72, 2162-2169.
[Thatcher 2001] Thatcher, B.J.; Storey, K.B. Glutamate dehydrogenase from liver of euthermic and hibernating Richardson's ground squirrels: Evidence for two distinct enzyme forms (2001), Biochem. Cell Biol., 79, 11-19.
[Fang 2002] Fang, J.; Hsu, B.Y.L.; MacMullen, C.M.; Poncz, M.; Smith, T.J.; Stanley, C.A. Expression, purification and characterization of human glutamate dehydrogenase (GDH) allosteric regulatory mutations (2002), Biochem. J., 363, 81-87.
[Wang 2003] Wang, S.; Feng, Y.; Zhang, Z.; Zheng, B.; Li, N.; Cao, S.; Matsui, I.; Kosugi, Y. Heat effect on the structure and activity of the recombinant glutamate dehydrogenase from a hyperthermophilic archaeon (2003), Arch. Biochem. Biophys., 411, 56-62.
[Yoon 2002a] Yoon, H.Y.; Lee, E.Y.; Cho, S.W. Cassette mutagenesis and photoaffinity labeling of adenine binding domain of ADP regulatory site within human glutamate dehydrogenase (2002), Biochemistry, 41, 6817-6823.
[Yoon 2004] Yoon, H.Y.; Cho, E.H.; Yang, S.J.; Lee, H.J.; Huh, J.W.; Choi, M.M.; Cho, S.W. Reactive amino acid residues involved in glutamate-binding of human glutamate dehydrogenase isozymes (2004), Biochimie, 86, 261-267.
[Yang 2003] Yang, S.J.; Huh, J.W.; Lee, J.E.; Choi, S.Y.; Kim, T.U.; Cho, S.W. Inactivation of human glutamate dehydrogenase by aluminum (2003), Cell. Mol. Life Sci., 60, 2538-2546.
[Jang 2003] Jang, S.H.; Kim, A.Y.; Bahn, J.H.; Eum, W.S.; Kim, D.W.; Park, J.; Lee, K.S.; Kang, T.C.; Won, M.H.; Kang, J.H.; Kwon, O.S.; Yoon, H.Y.; Lee, E.Y.; Cho, S.W.; Choi, S.Y. Human glutamate dehydrogenase is immunologically distinct from other mammalian orthologues (2003), Exp. Mol. Med., 35, 249-256.
[Lee 2003] Lee, E.Y.; Huh, J.W.; Yang, S.J.; Choi, S.Y.; Cho, S.W.; Choi, H.J. Histidine 454 plays an important role in polymerization of human glutamate dehydrogenase (2003), FEBS Lett., 540, 163-166.
[Yang 2004] Yang, S.J.; Huh, J.W.; Hong, H.N.; Kim, T.U.; Cho, S.W. Important role of Ser443 in different thermal stability of human glutamate dehydrogenase isozymes (2004), FEBS Lett., 562, 59-64.
[Bonete 2003] Bonete, M.J.; Perez-Pomares, F.; Diaz, S.; Ferrer, J.; Oren, A. Occurrence of two different glutamate dehydrogenase activities in the halophilic bacterium Salinibacter ruber (2003), FEMS Microbiol. Lett., 226, 181-186.
[Kim 2003] Kim, D.W.; Eum, W.S.; Jang, S.H.; Yoon, C.S.; Kim, Y.H.; Choi, S.H.; Choi, H.S.; Kim, S.Y.; Kwon, H.Y.; Kang, J.H.; Kwon, O.s.; Cho, S.w.; Park, J.; Choi, S.Y. Molecular gene cloning, expression, and characterization of bovine brain glutamate dehydrogenase (2003), J. Biochem. Mol. Biol., 36, 545-551.
[Zaganas 2002a] Zaganas, I.; Plaitakis, A. Single amino acid substitution (G456A) in the vicinity of the GTP binding domain of human housekeeping glutamate dehydrogenase markedly attenuates GTP inhibition and abolishes the cooperative behavior of the enzyme (2002), J. Biol. Chem., 277, 26422-26428.
[Yoon 2002b] Yoon, H.Y.; Cho, E.H.; Kwon, H.Y.; Choi, S.Y.; Cho, S.W. Importance of glutamate 279 for the coenzyme binding of human glutamate dehydrogenase (2002), J. Biol. Chem., 277, 41448-41454.
[Zaganas 2002b] Zaganas, I.; Spanaki, C.; Karpusas, M.; Plaitakis, A. Substitution of Ser for Arg-443 in the regulatory domain of human housekeeping (GLUD1) glutamate dehydrogenase virtually abolishes basal activity and markedly alters the activation of the enzyme by ADP and L-leucine (2002), J. Biol. Chem., 277, 46552-46558.
[Plaitakis 2003] Plaitakis, A.; Spanaki, C.; Mastorodemos, V.; Zaganas, I. Study of structure-function relationships in human glutamate dehydrogenases reveals novel molecular mechanisms for the regulation of the nerve tissue-specific (GLUD2) isoenzyme (2003), Neurochem. Int., 43, 401-410.
[Forde 2005] Forde, J.; Oakey, L.; Jennings, L.; Mulcahy, P. Fundamental differences in bioaffinity of amino acid dehydrogenases for N6- and S6-linked immobilized cofactors using kinetic-based enzyme-capture strategies (2005), Anal. Biochem., 338, 102-112.
[Choi 2005] Choi, M.M.; Huh, J.W.; Yang, S.J.; Cho, E.H.; Choi, S.Y.; Cho, S.W. Identification of ADP-ribosylation site in human glutamate dehydrogenase isozymes (2005), FEBS Lett., 579, 4125-4130.
[Yang 2005] Yang, S.J.; Cho, E.H.; Choi, M.M.; Lee, H.J.; Huh, J.W.; Choi, S.Y.; Cho, S.W. Critical role of the cysteine 323 residue in the catalytic activity of human glutamate dehydrogenase isozymes (2005), Mol. Cell, 19, 97-103.
[Consalvi 1991] Consalvi, V.; Chiaraluce, R.; Politi, L.; Gambacorta, A.; De Rosa, M.; Scandurra, R. Glutamate dehydrogenase from the thermoacidophilic archaebacterium Sulfolobus solfataricus. (1991), Eur. J. Biochem., 196, 459-467.
[Kravos 2008] Kravos, M.; Malesic, I. Kinetics and isoforms of serum glutamate dehydrogenase in alcoholics (2008), Alcohol Alcohol., 43, 281-286.
[Bolivar 2008] Bolivar, J.M.; Cava, F.; Mateo, C.; Rocha-Martin, J.; Guisan, J.M.; Berenguer, J.; Fernandez-Lafuente, R. Immobilization-stabilization of a new recombinant glutamate dehydrogenase from Thermus thermophilus (2008), Appl. Microbiol. Biotechnol., 80, 49-58.
[Choi 2008] Choi, M.M.; Hwang, E.Y.; Kim, E.A.; Huh, J.W.; Cho, S.W. Identification of amino acid residues responsible for different GTP preferences of human glutamate dehydrogenase isozymes (2008), Biochem. Biophys. Res. Commun., 368, 742-747.
[Hamelin 2007] Hamelin, M.; Mary, J.; Vostry, M.; Friguet, B.; Bakala, H. Glycation damage targets glutamate dehydrogenase in the rat liver mitochondrial matrix during aging (2007), FEBS J., 274, 5949-5961.
[Choi 2007a] Choi, M.M.; Kim, E.A.; Choi, S.Y.; Kim, T.U.; Cho, S.W.; Yang, S.J. Inhibitory properties of nerve-specific human glutamate dehydrogenase isozyme by chloroquine (2007), J. Biochem. Mol. Biol., 40, 1077-1082.
[Choi 2007b] Choi, M.M.; Kim, E.A.; Yang, S.J.; Choi, S.Y.; Cho, S.W.; Huh, J.W. Amino acid changes within antenna helix are responsible for different regulatory preferences of human glutamate dehydrogenase isozymes (2007), J. Biol. Chem., 282, 19510-19517.
[Kanavouras 2007] Kanavouras, K.; Mastorodemos, V.; Borompokas, N.; Spanaki, C.; Plaitakis, A. Properties and molecular evolution of human GLUD2 (neural and testicular tissue-specific) glutamate dehydrogenase (2007), J. Neurosci. Res., 85, 1101-1109.
[Carrigan 2008] Carrigan, J.B.; Engel, P.C. The structural basis of proteolytic activation of bovine glutamate dehydrogenase (2008), Protein Sci., 17, 1346-1353.
[Bahi-Buisson 2008] Bahi-Buisson, N.; El Sabbagh, S.; Soufflet, C.; Escande, F.; Boddaert, N.; Valayannopoulos, V.; Bellane-Chantelot, C.; Lascelles, K.; Dulac, O.; Plouin, P.; de Lonlay, P. Myoclonic absence epilepsy with photosensitivity and a gain of function mutation in glutamate dehydrogenase (2008), Seizure, 17, 658-664.
[Islam 2010] Islam, M.M.; Nautiyal, M.; Wynn, R.M.; Mobley, J.A.; Chuang, D.T.; Hutson, S.M. The branched chain amino acid (BCAA) metabolon: Interaction of glutamate dehydrogenase with the mitochondrial branched chain aminotransferase (BCATm) (2010), J. Biol. Chem., 285, 265-276.
[Kanavouras 2009] Kanavouras, K.; Borompokas, N.; Latsoudis, H.; Stagourakis, A.; Zaganas, I.; Plaitakis, A. Mutations in human GLUD2 glutamate dehydrogenase affecting basal activity and regulation (2009), J. Neurochem., 109 Suppl 1, 167-173.
[Chik 2008] Chik, K.K.; Chan, C.W.; Lam, C.W.; Ng, K.L. Hyperinsulinism and hyperammonaemia syndrome due to a novel missense mutation in the allosteric domain of the glutamate dehydrogenase 1 gene (2008), J. Paediatr. Child Health, 44, 517-519.
[Zaganas 2009] Zaganas, I.; Kanavouras, K.; Mastorodemos, V.; Latsoudis, H.; Spanaki, C.; Plaitakis, A. The human GLUD2 glutamate dehydrogenase: localization and functional aspects (2009), Neurochem. Int., 55, 52-63.
[Bao 2009] Bao, X.; Pal, R.; Hascup, K.N.; Wang, Y.; Wang, W.T.; Xu, W.; Hui, D.; Agbas, A.; Wang, X.; Michaelis, M.L.; Choi, I.Y.; Belousov, A.B.; Gerhardt, G.A.; Michaelis, E.K. Transgenic expression of Glud1 (glutamate dehydrogenase 1) in neurons: in vivo model of enhanced glutamate release, altered synaptic plasticity, and selective neuronal vulnerability (2009), J. Neurosci., 29, 13929-13944.
[Klump 1992] Klump, H.; Di Ruggiero, J.; Kessel, M.; Park, J.B.; Adams, M.W.; Robb, F.T. Glutamate dehydrogenase from the hyperthermophile Pyrococcus furiosus. Thermal denaturation and activation (1992), J. Biol. Chem., 267, 22681-22685.
[Amenabar 2012] Amenabar, M.J.; Blamey, J.M. Purification and characterization of a thermostable glutamate dehydrogenase from a thermophilic bacterium isolated from a sterilization drying oven (2012), BMB Rep., 45, 91-95.
[Umair 2012] Umair, S.; Knight, J.S.; Patchett, M.L.; Bland, R.J.; Simpson, H.V. Nucleotide allosteric regulation of the glutamate dehydrogenases of Teladorsagia circumcincta and Haemonchus contortus (2012), Comp. Biochem. Physiol. B, 161, 255-260.
[Tomita 2011] Tomita, T.; Kuzuyama, T.; Nishiyama, M. Structural basis for leucine-induced allosteric activation of glutamate dehydrogenase (2011), J. Biol. Chem., 286, 37406-37413.
[BRENDA reference 725866] BRENDA reference 725866 
[Treberg 2010] Treberg, J.R.; Brosnan, M.E.; Brosnan, J.T. The simultaneous determination of NAD(H) and NADP(H) utilization by glutamate dehydrogenase (2010), Mol. Cell. Biochem., 344, 253-259.
[Ando 2016] Ando, T.; Sugawara, Y.; Nishio, R.; Murakami, M.; Isogai, E.; Yoneyama, H. Cloning and characterization of the glutamate dehydrogenase gene in Streptococcus bovis (2016), Anim. Sci. J., 88, 1027-1033 .
[Vazquez-Martinez 2017] Vazquez-Martinez, O.; Mendez, I.; Turrubiate, I.; Valente-Godinez, H.; Perez-Mendoza, M.; Garcia-Tejada, P.; Diaz-Munoz, M. Restricted feeding modulates the daily variations of liver glutamate dehydrogenase activity, expression, and histological location (2017), Exp. Biol. Med. (Maywood), 242, 945-952 .
[Pajecka 2014] Pajecka, K.; Nielsen, C.W.; Hauge, A.; Zaganas, I.; Bak, L.K.; Schousboe, A.; Plaitakis, A.; Waagepetersen, H.S. Glutamate dehydrogenase isoforms with N-terminal (His)6- or FLAG-tag retain their kinetic properties and cellular localization (2014), Neurochem. Res., 39, 487-499 .
[Lee 2002] Lee, M.; González, J.; Robb, F. Extremely thermostable glutamate dehydrogenase (GDH) from the freshwater archaeon Thermococcus waiotapuensis Cloning and comparison with two marine hyperthermophilic GDHs (2002), Extremophiles, 6, 151-159 .
[Tomita 2019] Tomita, T.; Matsushita, H.; Yoshida, A.; Kosono, S.; Yoshida, M.; Kuzuyama, T.; Nishiyama, M. Glutamate dehydrogenase from Thermus thermophilus is activated by AMP and leucine as a complex with catalytically inactive adenine phosphoribosyltransferase homolog (2019), J. Bacteriol., 201, e00710-18 .
[Suzuki 2021] Suzuki, A. Glutamate synthase and amino acid synthesis in higher plants (2021), Adv. Bot. Res., 100, 129 .
[Plaitakis 2017] Plaitakis, A.; Kalef-Ezra, E.; Kotzamani, D.; Zaganas, I.; Spanaki, C. The glutamate dehydrogenase pathway and its roles in cell and tissue biology in health and disease (2017), Biology, 6, 11 .
[Dimovasili 2021] Dimovasili, C.; Fadouloglou, V.E.; Kefala, A.; Providaki, M.; Kotsifaki, D.; Kanavouras, K.; Sarrou, I.; Plaitakis, A.; Zaganas, I.; Kokkinidis, M. Crystal structure of glutamate dehydrogenase 2, a positively selected novel human enzyme involved in brain biology and cancer pathophysiology (2021), J. Neurochem., 157, 802-815 .